MNXR199449: reaction in the MetaNetX namespace

Reaction: a reduced one electron carrier (MNXM1134311) + [NiFe]-hydrogenase Ni-SIa state (MNXM1563025) = [NiFe]-hydrogenase Ni-C state (MNXM1563023) + Acceptor (MNXM8975)
Not balanced or not checked.
Compounds:
- a reduced one electron carrier (MNXM1134311; metacycM:Donor-H1), H4*, charge 0, SMILES [H][*]([H])([H])[H]
- [NiFe]-hydrogenase Ni-SIa state (MNXM1563025; metacycM:Ni-SIa), C3H7FeN2NiOS4*4, charge 5, SMILES [*]S~[Ni+2]1(~S[*])~S([*])~[Fe+2](~C#N)(~C#N)(~C#[O+])~S~1[*]
- [NiFe]-hydrogenase Ni-C state (MNXM1563023; metacycM:Ni-C), C3H8FeN2NiOS4*4, charge 5, SMILES [*]S~[Ni+3]12(~S[*])~[H-]~[Fe+2](~C#N)(~C#N)(~C#[O+])(~S~1[*])~S~2[*]
- Acceptor (MNXM8975; keggC:C00028)

The same reaction in each source database:
- MetaCyc RXN-22651: [NiFe]-hydrogenase Ni-C state + an oxidized electron carrier <=> [NiFe]-hydrogenase Ni-SIa state + a reduced one electron carrier
